Reaction: Malonyl-[acyl-carrier protein] + Dodecanoyl-[acyl-carrier protein] <-> CO2 + Holo-[acyl-carrier protein] + 3-Oxotetradecanoyl-[acp] (SABIO-RK)

Homo sapiens: beta-ketoacyl-acyl-carrier-protein synthase I (EC 2.3.1.41), OXSM (Q9NWU1). Source: Cloning, expression, and characterization of the human mitochondrial beta-ketoacyl synthase. Complementation of the yeast CEM1 knock-out strain (PMID 15668256).
  - Malonyl-[acyl-carrier protein] + Dodecanoyl-[acyl-carrier protein] => 3-Oxotetradecanoyl-[acp] + Holo-[acyl-carrier protein] + CO2; rate law Michaelis-Menten; recombinant; pH 6.8, 37 °C; kcat/Km(Dodecanoyl-[acyl-carrier protein]) 0.08417 M^-1 s^-1, Vmax 1.742e-05 ± 4.833e-07 mol s^-1 g^-1, Km(Dodecanoyl-[acyl-carrier protein]) 9.5e-06 ± 1.1e-06 M, concentration(unknown compound) 2.7e-08 M, concentration(Dodecanoyl-[acyl-carrier protein]) 1e-06 to 3e-05 M